MNXR117004: reaction in the MetaNetX namespace

Reaction: O(2),1,7,9-tetramethylurate + a demethylated methyl acceptor = O(2),1,9-trimethylurate + an alkane
Not balanced or not checked.
Compounds:
- O(2),1,7,9-tetramethylurate (MNXM12494; metacycM:CPD-12506), C9H12N4O3, charge 0, SMILES COC1=NC2=C(C(=O)N1C)N(C)C(=O)N2C
- a demethylated methyl acceptor (MNXM96057; metacycM:Demethylated-methyl-acceptors), H4*, charge 0, SMILES [H][*]([H])([H])[H]
- O(2),1,9-trimethylurate (MNXM20002; metacycM:CPD-12507), C8H10N4O3, charge 0, SMILES COC1=NC2=C(NC(=O)N2C)C(=O)N1C
- an alkane (MNXM730253; chebi:18310), CH3*, charge 0, SMILES [*]C

The same reaction in each source database:
- MetaCyc RXN-11551: O(2),1,7,9-tetramethylurate + a demethylated methyl acceptor => O(2),1,9-trimethylurate + a methylated methyl acceptor
